Molybdopterin biosynthesis in Porphyra purpurea (Red seaweed) (Ulva purpurea)

Class: Cofactor biosynthesis

Member: Probable molybdopterin-synthase adenylyltransferase, gene moeB, UniProt P51335, EC 2.7.7.80
  [molybdopterin-synthase sulfur-carrier protein]-C-terminal Gly-Gly + ATP + H(+) = [molybdopterin-synthase sulfur-carrier protein]-C-terminal Gly-Gly-AMP + diphosphate [RHEA:43616]
  Location: Plastid, chloroplast
  Function: Catalyzes the adenylation by ATP of the carboxyl group of the C-terminal glycine of sulfur carrier protein moaD.
